Protein: Rps6kb1 (ribosomal protein S6 kinase B1)
Species: Mus musculus
Database: PhosphoSitePlus regulatory sites
Protein type: EC 2.7.11.1; KINASE; Kinase, protein; Protein kinase, AGC; Protein kinase, Ser/Thr (non-receptor); Translation
UniProt: Q8BSK8

Modified sites with a known effect (8):
- T412 phosphorylation: NQVFLGFtYVAPSVL | domain Pkinase_C | function: molecular association, regulation; ubiquitination; enzymatic activity, induced | process: cell cycle regulation; carcinogenesis, induced; carcinogenesis, inhibited; apoptosis, induced; translation, induced; signaling pathway regulation | protein binding: DEDD (induced) | PMID 17562705; 18851840; 19106089; 19138937; 20657550; 25119572; 25680463; 33567340; 33826903; 33876772; 34531315; 34664403; 36012713; 37590136
- S434 phosphorylation: SFEPKIRsPRRFIGS | function: molecular association, regulation | protein binding: DEDD (induced) | note: Association with DEDD in vitro and in vivo  prevents inhibitory phosphorylation by Cdk1 at S434, T444, and S447. | PMID 19106089
- T444 phosphorylation: RFIGSPRtPVSPVKF | function: molecular association, regulation; enzymatic activity, induced | process: cell differentiation, altered | protein binding: DEDD (induced) | PMID 10846175; 19106089
- S447 phosphorylation: GSPRTPVsPVKFSPG | function: molecular association, regulation; enzymatic activity, induced | process: cell differentiation, altered | protein binding: DEDD (induced) | PMID 10846175; 19106089
- S489 O-GlcNAc: EQMDVTVsGEASAPL | function: phosphorylation | process: signaling pathway regulation | note: supresses mTORC1/S6K1 signaling and p70S6K phosphorylation at S418 and T229, regulates macrophage pro-inflammatory signaling, | PMID 32601203
- K507 acetylation: QPNSGPYkKQAFPMI | process: cell growth, induced | PMID 27345368
- K508 acetylation: PNSGPYKkQAFPMIS | process: cell growth, induced | PMID 27345368
- K516 acetylation: QAFPMISkRPEHLRM | process: cell growth, induced | PMID 27345368
